Organism: Polaromonas naphthalenivorans (strain CJ2)

Sub-pathway: L-serine from 3-phospho-D-glycerate
Step 2 of 3: Phosphoserine aminotransferase, gene serC (Pnap_2792), UniProt A1VR16, EC 2.6.1.52
  O-phospho-L-serine + 2-oxoglutarate = 3-phosphooxypyruvate + L-glutamate [RHEA:14329]
  4-(phosphooxy)-L-threonine + 2-oxoglutarate = (R)-3-hydroxy-2-oxo-4-phosphooxybutanoate + L-glutamate [RHEA:16573]
  Cofactors: pyridoxal 5'-phosphate
  Location: Cytoplasm
  Function: Catalyzes the reversible conversion of 3-phosphohydroxypyruvate to phosphoserine and of 3-hydroxy-2-oxo-4-phosphonooxybutanoate to phosphohydroxythreonine.
  Evidence for the pathway: by sequence model

Pathway: L-serine biosynthesis (amino-acid biosynthesis) in Polaromonas naphthalenivorans (strain CJ2).
